Organism: Homo sapiens

Regulation collected from pathway and interaction resources:
1. RAB5A (Ras-related protein Rab-5A) activates [this gene product] [BioGRID, HINT, HPRD, IntAct, Lit-BM-17, SPIKE, Wang; PMID 11493665, 14600265, 10491193, 10720461, 11718716, 11870209, 15782196, 16902405, 20534488, 9697774, 15016378, 15328530, 17145710]
2. RAB5C (Ras-related protein Rab-5C) activates [this gene product] [HINT, HPRD, IntAct, SIGNOR, Wang; PMID 12493736, 25114243, 25266290]
3. ATR (Serine/threonine-protein kinase ATR) acts on [this gene product] [SPIKE; PMID 18077418]
4. MAPK14 (Mitogen-activated protein kinase 14) activates [this gene product] [HPRD, HPRD-phos, PhosphoPoint, PhosphoSite, RLIMS-P, SIGNOR, Sparser, iPTMnet; PMID 16138080]
5. PLEKHF2 (Pleckstrin homology domain-containing family F member 2) activates [this gene product] [SIGNOR; PMID 22816767]
6. Signalling regulators without a cited paper, each acts on [this gene product]: ATM [SPIKE]
7. AR (Androgen receptor) regulates transcription of [this gene product] [HTRIdb; PMID 20610535]
8. FOXP3 (Forkhead box protein P3) regulates transcription of [this gene product] [HTRIdb; PMID 20554955]
9. TP73 (Tumor protein p73) regulates transcription of [this gene product] [HTRIdb; PMID 21245298]
10. Phosphorylation at Thr1392 by MAPK14 [HPRD, KEA, PhosphoSite, RLIMS-P, SIGNOR, Sparser; PMID 16138080]
11. Binding partners, no direction known: [this gene product] [BioGRID, HINT, HPRD, Lit-BM-17; PMID 11741531, 21556036, 10024533]; RAB22A [HPRD, Lit-BM-17, SPIKE; PMID 11870209, 17145710]; RAB5B [HPRD, Lit-BM-17, Wang; PMID 10491193, 12493736]; TOM1 [HPRD, SPIKE; PMID 14613930, 17145710]; ZFYVE16 [HPRD, SPIKE; PMID 14613930]

Intercellular roles and location: intracellular

Target: EEA1
Identifier: Q15075
Protein name: Early endosome antigen 1